# Thrombin (JP18/USP/INN)
KEGG drug D00090
Also called: Factor IIa; Thrombostat (TN)

[Efficacy]
Blood coagulation factor (enzyme), Hemostatic

[Class]
Blood modifier agent
DG02016  Hemostatics
DG02014  Blood coagulation accelerant

[Classification]
Anatomical Therapeutic Chemical (ATC) classification > B BLOOD AND BLOOD FORMING ORGANS > B02 ANTIHEMORRHAGICS > B02B VITAMIN K AND OTHER HEMOSTATICS > B02BC Local hemostatics > B02BC06 Thrombin
Anatomical Therapeutic Chemical (ATC) classification > B BLOOD AND BLOOD FORMING ORGANS > B02 ANTIHEMORRHAGICS > B02B VITAMIN K AND OTHER HEMOSTATICS > B02BD Blood coagulation factors > B02BD30 Thrombin
Therapeutic category of drugs in Japan > 3  Agents affecting metabolism > 33  Blood and body fluid agents > 332  Hemostatics > 3323  Hemostatics for organs
Drug groups > Blood modifier agent > DG02016  Hemostatics > DG02014  Blood coagulation accelerant > DG00169  Thrombin
Drugs listed in the Japanese Pharmacopoeia > Chemicals

[Comment]
F2 (thrombin)
Same as: C00752
Therapeutic category: 3323
ATC code: B02BC06 B02BD30
Chemical structure group: DG00169
Product (DG00169): D00090<JP/US>
Product (mixture): D08812<JP> D12591<JP/US>

[Cross-references]
CAS: 9002-04-4
PubChem: 7847158
NIKKAJI: J247.643F
